RHEA:75455: (9Z,12Z)-octadecadienoate + AH2 + O2 = (13R)-hydroxy-(9Z,11E)-octadecadienoate + A + H2O

Left side:
- (9Z,12Z)-octadecadienoate [linoleate]: CHEBI:30245; formula C18H31O2, charge -1; SMILES CCCCC/C=C\C/C=C\CCCCCCCC(=O)[O-]
- AH2 [hydrogen donor]: CHEBI:17499; formula H2R, charge 0; SMILES [H]*[H]
- O2 [dioxygen]: CHEBI:15379; formula O2, charge 0; SMILES O=O
Right side:
- (13R)-hydroxy-(9Z,11E)-octadecadienoate [13(R)-HODE(1−)]: CHEBI:136655; formula C18H31O3, charge -1; SMILES CCCCC[C@@H](O)/C=C/C=C\CCCCCCCC(=O)[O-]
- A [hydrogen acceptor]: CHEBI:13193; formula R, charge 0; SMILES *
- H2O [water]: CHEBI:15377; formula H2O, charge 0; SMILES O
Reaction SMILES (left to right): CCCCC/C=C\C/C=C\CCCCCCCC(=O)[O-].[H]*[H].O=O>>CCCCC[C@@H](O)/C=C/C=C\CCCCCCCC(=O)[O-].*.[H]O[H]
Status: approved, chemically balanced.
Specific form of: (9Z,12Z)-octadecadienoate + AH2 + O2 = 13-hydroxy-(9Z,11E)-octadecadienoate + A + H2O (RHEA:50860)

Enzymes curated in Swiss-Prot (17 proteins, 11 organisms):
- Ovis aries (Sheep): PTGS1, Prostaglandin G/H synthase 1 (P05979; physiological direction left-to-right; experimental; PMID:9448728); PTGS2, Prostaglandin G/H synthase 2 (P79208; physiological direction left-to-right; experimental; PMID:9448728)
- Bos taurus (Bovine): PTGS1, Prostaglandin G/H synthase 1 (O62664; physiological direction left-to-right; by similarity); PTGS2, Prostaglandin G/H synthase 2 (O62698; physiological direction left-to-right; by similarity)
- Canis lupus familiaris (Dog) (Canis familiaris): PTGS1, Prostaglandin G/H synthase 1 (Q8HZR1; physiological direction left-to-right; by similarity)
- Cavia porcellus (Guinea pig): PTGS2, Prostaglandin G/H synthase 2 (P70682; physiological direction left-to-right; by similarity)
- Equus caballus (Horse): PTGS2, Prostaglandin G/H synthase 2 (O19183; physiological direction left-to-right; by similarity)
- Gallus gallus (Chicken): PTGS2, Prostaglandin G/H synthase 2 (P27607; physiological direction left-to-right; by similarity)
- Homo sapiens (Human): PTGS1, Prostaglandin G/H synthase 1 (P23219; physiological direction left-to-right; by similarity); PTGS2, Prostaglandin G/H synthase 2 (P35354; physiological direction left-to-right; by similarity)
- Mus musculus (Mouse): Ptgs1, Prostaglandin G/H synthase 1 (P22437; physiological direction left-to-right; by similarity); Ptgs2, Prostaglandin G/H synthase 2 (Q05769; physiological direction left-to-right; by similarity)
- Neogale vison (American mink) (Mustela vison): PTGS2, Prostaglandin G/H synthase 2 (O62725; physiological direction left-to-right; by similarity)
- Oryctolagus cuniculus (Rabbit): PTGS2, Prostaglandin G/H synthase 2 (O02768; physiological direction left-to-right; by similarity); PTGS1, Prostaglandin G/H synthase 1 (O97554; physiological direction left-to-right; by similarity)
- Rattus norvegicus (Rat): Ptgs2, Prostaglandin G/H synthase 2 (P35355; physiological direction left-to-right; by similarity); Ptgs1, Prostaglandin G/H synthase 1 (Q63921; physiological direction left-to-right; by similarity)

Literature: PMID:9448728
